Reaction: 3-oxo-eicosanoyl-CoA (MNXM1091877) + CO2 (MNXM13) + CoA (MNXM727276) = octadecanoyl-CoA (MNXM1104352) + malonyl-CoA (MNXM1106093)
Not balanced or not checked.
Compounds:
- 3-oxo-eicosanoyl-CoA (MNXM1091877; biggM:3oeicoscoa)
- CO2 (MNXM13; chebi:16526), CO2, charge 0, SMILES O=C=O
- CoA (MNXM727276; chebi:57287), C21H32N7O16P3S, charge -4, SMILES CC(C)(COP(=O)([O-])OP(=O)([O-])OC[C@H]1O[C@@H](N2C=NC3=C2N=CN=C3N)[C@H](O)[C@@H]1OP(=O)([O-])[O-])[C@@H](O)C(=O)NCCC(=O)NCCS
- octadecanoyl-CoA (MNXM1104352; chebi:57394), C39H66N7O17P3S, charge -4, SMILES CCCCCCCCCCCCCCCCCC(=O)SCCNC(=O)CCNC(=O)[C@H](O)C(C)(C)COP(=O)([O-])OP(=O)([O-])OC[C@H]1O[C@@H](N2C=NC3=C2N=CN=C3N)[C@H](O)[C@@H]1OP(=O)([O-])[O-]
- malonyl-CoA (MNXM1106093; chebi:57384), C24H33N7O19P3S, charge -5, SMILES CC(C)(COP(=O)([O-])OP(=O)([O-])OC[C@H]1O[C@@H](N2C=NC3=C2N=CN=C3N)[C@H](O)[C@@H]1OP(=O)([O-])[O-])[C@@H](O)C(=O)NCCC(=O)NCCSC(=O)CC(=O)[O-]

The same reaction in each source database:
- BiGG: CO2 CO2 + Coenzyme A + 3-oxo-eicosanoyl-CoA = H+ + Malonyl CoA C24H33N7O19P3S + Octadecanoyl-coa

Names: Very-long-chain 3-oxoacyl-CoA synthase (20:0 forming)

Source identifiers: BiGG 3OAS200_c
MetaNetX MNXR153985
